One subsystem of iJN678, a genome-scale metabolic model of Synechocystis sp. PCC 6803: 3 reactions.

reaction | equation | compartment | EC | gene rule | PMID
Autotrophic Biomass Ecuation | 0.000223 10-Formyltetrahydrofolate [cytosol] + 0.000223 5-Methyltetrahydrofolate [cytosol] + 0.000279 Acetyl-CoA [cytosol] + 0.000223 Adenosylcobalamin [cytosol] + 0.39075 L-Alanine [cytosol] + 0.000223 S-Adenosyl-L-methionine [cytosol] + 0.23195 L-Arginine [cytosol] + 0.18658 L-Asparagine [cytosol] + 0.23149 L-Aspartate [cytosol] + 53.4862 ATP [cytosol] + 0.00026324 Alpha-Tocopherol [cytosol] + 1.4478e-05 Beta-Tocopherol [cytosol] + 0.004512 Calcium [cytosol] + 0.0034222 Beta-Carotene [cytosol] + 0.021191 Chlorophyll a [cytosol] + 0.000223 Chorismate [cytosol] + 0.0001675 CoA [cytosol] + 0.0030293 Co2+ [cytosol] + 0.1241 CTP [cytosol] + 0.003008 Copper [cytosol] + 0.045834 L-Cysteine [cytosol] + 0.026311 DATP [cytosol] + 0.024022 DCTP [cytosol] + 0.020767 Digalactosyl-diacylglycerol(n-C16) [cytosol] + 0.0015338 Digalactosyl-diacylglycerol(n-C16 1) [cytosol] + 0.0003552 Digalactosyl-diacylglycerol(n-C18 0) [cytosol] + 0.00046418 Digalactosyl-diacylglycerol(n-C18 1) [cytosol] + 0.00046418 Digalactosyl-diacylglycerol(n-C18 1) [cytosol] + 0.0053017 Digalactosyl-diacylglycerol(n-C18 2) [cytosol] + 0.011532 Digalactosyl-diacylglycerol(n-C18 3) [cytosol] + 0.00015136 Digalactosyl-diacylglycerol(n-C18 3) [cytosol] + 0.00062563 Digalactosyl-diacylglycerol(n-C18 4) [cytosol] + 0.024092 DGTP [cytosol] + 0.00022376 Delta-Tocopherol [cytosol] + 0.026402 DTTP [cytosol] + 0.0025182 Echinenone [cytosol] + 0.0002233 FAD [cytosol] + 0.006816 Fe2+ [cytosol] + 0.006816 Iron (Fe3+) [cytosol] + 0.0016142 Gamma-Carotene [cytosol] + 0.25602 L-Glutamine [cytosol] + 0.27871 L-Glutamate [cytosol] + 0.33982 Glycine [cytosol] + 0.21031 Glycogen [cytosol] + 0.000223 Reduced glutathione [cytosol] + 1.4478e-05 Gamma-Tocopherol [cytosol] + 0.13259 GTP [cytosol] + 48.7499 H2O [cytosol] + 0.000223 Heme A C49H55FeN4O6 [cytosol] + 0.000223 Heme O [cytosol] + 0.085649 L-Histidine [cytosol] + 0.28889 L-Isoleucine [cytosol] + 0.1692 Potassium [cytosol] + 0.52501 L-Leucine [cytosol] + 0.025228 Lipid A Disaccharide [cytosol] + 0.1926 L-Lysine [cytosol] + 3.1267e-05 Malonyl CoA [cytosol] + 0.090279 L-Methionine [cytosol] + 0.0075733 Magnesium [cytosol] + 0.030329 1,2-Diacyl-3-beta-D-galactosyl-sn-glycerol (n-C16) [cytosol] + 0.0017653 1,2-Diacyl-3-beta-D-galactosyl-sn-glycerol (n-C16 1) [cytosol] + 7.8137e-05 1,2-Diacyl-3-beta-D-galactosyl-sn-glycerol (n-C18 0) [cytosol] + 0.00072349 1,2-Diacyl-3-beta-D-galactosyl-sn-glycerol (n-C18 1) [cytosol] + 0.00072349 1,2-Diacyl-3-beta-D-galactosyl-sn-glycerol (n-C18 1) [cytosol] + 0.0096572 1,2-Diacyl-3-beta-D-galactosyl-sn-glycerol (n-C18 2) [cytosol] + 0.014397 1,2-Diacyl-3-beta-D-galactosyl-sn-glycerol (n-C18 3) [cytosol] + 7.2349e-05 1,2-Diacyl-3-beta-D-galactosyl-sn-glycerol (n-C18 3) [cytosol] + 0.00043409 1,2-Diacyl-3-beta-D-galactosyl-sn-glycerol (n-C18 4) [cytosol] + 0.0002233 5,10-Methylenetetrahydrofolate [cytosol] + 0.003029 Manganese [cytosol] + 0.0030293 Molybdate [cytosol] + 0.003787 Sodium [cytosol] + 0.0017867 NAD+ [cytosol] + 4.4667e-05 NADH [cytosol] + 0.00011167 NADP+ [cytosol] + 0.000335 NADPH [cytosol] + 0.01136 Ammonium [cytosol] + 0.025228 Peptidoglycan subunit of Synechocystis sp. PCC8603 [periplasm] + 0.0079965 Phosphatidylglycerol (dihexadecanoyl, n-C16:0) [cytosol] + 0.00013632 Phosphatidylglycerol (dihexadec-9-enoyl, n-C16:1) [cytosol] + 0.00027416 Phosphatidylglycerol (dioctadecanoyl, n-C18:0) [cytosol] + 0.00051025 Phosphatidylglycerol (dioctadec-9-enoyl, n-C18 1) [cytosol] + 0.00051025 Phosphatidylglycerol (dioctadec-11-enoyl, n-C18:1) [cytosol] + 0.0051823 Phosphatidylglycerol (dioctadec-9-12-dienoyl, n-C18 2) [cytosol] + 1e-06 Phosphatidylglycerol (dioctadec-6-9-12-trienoyl, n-C18 3) [cytosol] + 0.0012947 Phosphatidylglycerol (dioctadec-9-12-15-trienoyl, n-C18 3) [cytosol] + 1e-06 Phosphatidylglycerol (dioctadec-6-9-12-15-tetraenoyl, n-C18 4) [cytosol] + 0.18473 L-Phenylalanine [cytosol] + 0.00022333 Protoheme [cytosol] + 0.0016444 Phylloquinone [cytosol] + 0.23611 L-Proline [cytosol] + 0.03327 Putrescine [cytosol] + 0.00022333 Riboflavin [cytosol] + 0.26713 L-Serine [cytosol] + 0.003787 Sulfate [cytosol] + 0.0067443 Spermidine [cytosol] + 0.023887 Sulfoquinovosyldiacylglycerol (n-C16 0) [cytosol] + 0.0027596 Sulfoquinovosyldiacylglycerol (n-C16 1) [cytosol] + 0.00052434 Sulfoquinovosyldiacylglycerol (n-C18 0) [cytosol] + 0.0030684 Sulfoquinovosyldiacylglycerol (n-C18 1) [cytosol] + 0.0030684 Sulfoquinovosyldiacylglycerol (n-C18 1) [cytosol] + 0.0081564 Sulfoquinovosyldiacylglycerol (n-C18 2) [cytosol] + 0.00025246 Sulfoquinovosyldiacylglycerol (n-C18 3) [cytosol] + 0.00034956 Sulfoquinovosyldiacylglycerol (n-C18 3) [cytosol] + 1e-06 Sulfoquinovosyldiacylglycerol (n-C18 4) [cytosol] + 9.8267e-05 Succinyl-CoA [cytosol] + 0.00022333 5,6,7,8-Tetrahydrofolate [cytosol] + 0.25278 L-Threonine [cytosol] + 0.071297 L-Tryptophan [cytosol] + 0.13426 L-Tyrosine [cytosol] + 5.353e-05 Undecaprenyl diphosphate [cytosol] + 0.13735 UTP [cytosol] + 0.31019 L-Valine [cytosol] + 0.0029056 Zeaxanthin [cytosol] + 0.003008 Zinc [cytosol] -> 53.35 ADP [cytosol] + 53.35 H+ [cytosol] + 53.3462 Phosphate [cytosol] + 0.63107 Diphosphate [cytosol] | several | - | - | -
Mixotrophic Biomass Ecuation | 0.000223 10-Formyltetrahydrofolate [cytosol] + 0.000223 5-Methyltetrahydrofolate [cytosol] + 0.000279 Acetyl-CoA [cytosol] + 0.000223 Adenosylcobalamin [cytosol] + 0.39075 L-Alanine [cytosol] + 0.000223 S-Adenosyl-L-methionine [cytosol] + 0.23195 L-Arginine [cytosol] + 0.18658 L-Asparagine [cytosol] + 0.23149 L-Aspartate [cytosol] + 38.5262 ATP [cytosol] + 0.00026324 Alpha-Tocopherol [cytosol] + 1.4478e-05 Beta-Tocopherol [cytosol] + 0.004512 Calcium [cytosol] + 0.0034222 Beta-Carotene [cytosol] + 0.021191 Chlorophyll a [cytosol] + 0.000223 Chorismate [cytosol] + 0.0001675 CoA [cytosol] + 0.0030293 Co2+ [cytosol] + 0.1241 CTP [cytosol] + 0.003008 Copper [cytosol] + 0.045834 L-Cysteine [cytosol] + 0.026311 DATP [cytosol] + 0.024022 DCTP [cytosol] + 0.020767 Digalactosyl-diacylglycerol(n-C16) [cytosol] + 0.0015338 Digalactosyl-diacylglycerol(n-C16 1) [cytosol] + 0.0003552 Digalactosyl-diacylglycerol(n-C18 0) [cytosol] + 0.00046418 Digalactosyl-diacylglycerol(n-C18 1) [cytosol] + 0.00046418 Digalactosyl-diacylglycerol(n-C18 1) [cytosol] + 0.0053017 Digalactosyl-diacylglycerol(n-C18 2) [cytosol] + 0.011532 Digalactosyl-diacylglycerol(n-C18 3) [cytosol] + 0.00015136 Digalactosyl-diacylglycerol(n-C18 3) [cytosol] + 0.00062563 Digalactosyl-diacylglycerol(n-C18 4) [cytosol] + 0.024092 DGTP [cytosol] + 0.00022376 Delta-Tocopherol [cytosol] + 0.026402 DTTP [cytosol] + 0.0025182 Echinenone [cytosol] + 0.0002233 FAD [cytosol] + 0.006816 Fe2+ [cytosol] + 0.006816 Iron (Fe3+) [cytosol] + 0.0016142 Gamma-Carotene [cytosol] + 0.25602 L-Glutamine [cytosol] + 0.27871 L-Glutamate [cytosol] + 0.33982 Glycine [cytosol] + 0.000223 Reduced glutathione [cytosol] + 1.4478e-05 Gamma-Tocopherol [cytosol] + 0.13259 GTP [cytosol] + 33.7899 H2O [cytosol] + 0.000223 Heme A C49H55FeN4O6 [cytosol] + 0.000223 Heme O [cytosol] + 0.085649 L-Histidine [cytosol] + 0.28889 L-Isoleucine [cytosol] + 0.1692 Potassium [cytosol] + 0.52501 L-Leucine [cytosol] + 0.025228 Lipid A Disaccharide [cytosol] + 0.1926 L-Lysine [cytosol] + 3.1267e-05 Malonyl CoA [cytosol] + 0.090279 L-Methionine [cytosol] + 0.0075733 Magnesium [cytosol] + 0.030329 1,2-Diacyl-3-beta-D-galactosyl-sn-glycerol (n-C16) [cytosol] + 0.0017653 1,2-Diacyl-3-beta-D-galactosyl-sn-glycerol (n-C16 1) [cytosol] + 7.8137e-05 1,2-Diacyl-3-beta-D-galactosyl-sn-glycerol (n-C18 0) [cytosol] + 0.00072349 1,2-Diacyl-3-beta-D-galactosyl-sn-glycerol (n-C18 1) [cytosol] + 0.00072349 1,2-Diacyl-3-beta-D-galactosyl-sn-glycerol (n-C18 1) [cytosol] + 0.0096572 1,2-Diacyl-3-beta-D-galactosyl-sn-glycerol (n-C18 2) [cytosol] + 0.014397 1,2-Diacyl-3-beta-D-galactosyl-sn-glycerol (n-C18 3) [cytosol] + 7.2349e-05 1,2-Diacyl-3-beta-D-galactosyl-sn-glycerol (n-C18 3) [cytosol] + 0.00043409 1,2-Diacyl-3-beta-D-galactosyl-sn-glycerol (n-C18 4) [cytosol] + 0.0002233 5,10-Methylenetetrahydrofolate [cytosol] + 0.003029 Manganese [cytosol] + 0.0030293 Molybdate [cytosol] + 0.003787 Sodium [cytosol] + 0.0017867 NAD+ [cytosol] + 4.4667e-05 NADH [cytosol] + 0.00011167 NADP+ [cytosol] + 0.000335 NADPH [cytosol] + 0.01136 Ammonium [cytosol] + 0.025228 Peptidoglycan subunit of Synechocystis sp. PCC8603 [periplasm] + 0.0079965 Phosphatidylglycerol (dihexadecanoyl, n-C16:0) [cytosol] + 0.00013632 Phosphatidylglycerol (dihexadec-9-enoyl, n-C16:1) [cytosol] + 0.00027416 Phosphatidylglycerol (dioctadecanoyl, n-C18:0) [cytosol] + 0.00051025 Phosphatidylglycerol (dioctadec-9-enoyl, n-C18 1) [cytosol] + 0.00051025 Phosphatidylglycerol (dioctadec-11-enoyl, n-C18:1) [cytosol] + 0.0051823 Phosphatidylglycerol (dioctadec-9-12-dienoyl, n-C18 2) [cytosol] + 1e-06 Phosphatidylglycerol (dioctadec-6-9-12-trienoyl, n-C18 3) [cytosol] + 0.0012947 Phosphatidylglycerol (dioctadec-9-12-15-trienoyl, n-C18 3) [cytosol] + 1e-06 Phosphatidylglycerol (dioctadec-6-9-12-15-tetraenoyl, n-C18 4) [cytosol] + 0.18473 L-Phenylalanine [cytosol] + 0.00022333 Protoheme [cytosol] + 0.0016444 Phylloquinone [cytosol] + 0.23611 L-Proline [cytosol] + 0.03327 Putrescine [cytosol] + 0.00022333 Riboflavin [cytosol] + 0.26713 L-Serine [cytosol] + 0.003787 Sulfate [cytosol] + 0.0067443 Spermidine [cytosol] + 0.023887 Sulfoquinovosyldiacylglycerol (n-C16 0) [cytosol] + 0.0027596 Sulfoquinovosyldiacylglycerol (n-C16 1) [cytosol] + 0.00052434 Sulfoquinovosyldiacylglycerol (n-C18 0) [cytosol] + 0.0030684 Sulfoquinovosyldiacylglycerol (n-C18 1) [cytosol] + 0.0030684 Sulfoquinovosyldiacylglycerol (n-C18 1) [cytosol] + 0.0081564 Sulfoquinovosyldiacylglycerol (n-C18 2) [cytosol] + 0.00025246 Sulfoquinovosyldiacylglycerol (n-C18 3) [cytosol] + 0.00034956 Sulfoquinovosyldiacylglycerol (n-C18 3) [cytosol] + 1e-06 Sulfoquinovosyldiacylglycerol (n-C18 4) [cytosol] + 9.8267e-05 Succinyl-CoA [cytosol] + 0.00022333 5,6,7,8-Tetrahydrofolate [cytosol] + 0.25278 L-Threonine [cytosol] + 0.071297 L-Tryptophan [cytosol] + 0.13426 L-Tyrosine [cytosol] + 5.353e-05 Undecaprenyl diphosphate [cytosol] + 0.13735 UTP [cytosol] + 0.31019 L-Valine [cytosol] + 0.0029056 Zeaxanthin [cytosol] + 0.003008 Zinc [cytosol] -> 38.39 ADP [cytosol] + 38.39 H+ [cytosol] + 38.3862 Phosphate [cytosol] + 0.63107 Diphosphate [cytosol] | several | - | - | -
Heterotrophic Biomass Ecuation | 0.000223 10-Formyltetrahydrofolate [cytosol] + 0.000223 5-Methyltetrahydrofolate [cytosol] + 0.000279 Acetyl-CoA [cytosol] + 0.000223 Adenosylcobalamin [cytosol] + 0.39075 L-Alanine [cytosol] + 0.000223 S-Adenosyl-L-methionine [cytosol] + 0.23195 L-Arginine [cytosol] + 0.18658 L-Asparagine [cytosol] + 0.23149 L-Aspartate [cytosol] + 39.3462 ATP [cytosol] + 0.00026324 Alpha-Tocopherol [cytosol] + 1.4478e-05 Beta-Tocopherol [cytosol] + 0.004512 Calcium [cytosol] + 0.0034222 Beta-Carotene [cytosol] + 0.021191 Chlorophyll a [cytosol] + 0.000223 Chorismate [cytosol] + 0.0001675 CoA [cytosol] + 0.0030293 Co2+ [cytosol] + 0.1241 CTP [cytosol] + 0.003008 Copper [cytosol] + 0.045834 L-Cysteine [cytosol] + 0.026311 DATP [cytosol] + 0.024022 DCTP [cytosol] + 0.020767 Digalactosyl-diacylglycerol(n-C16) [cytosol] + 0.0015338 Digalactosyl-diacylglycerol(n-C16 1) [cytosol] + 0.0003552 Digalactosyl-diacylglycerol(n-C18 0) [cytosol] + 0.00046418 Digalactosyl-diacylglycerol(n-C18 1) [cytosol] + 0.00046418 Digalactosyl-diacylglycerol(n-C18 1) [cytosol] + 0.0053017 Digalactosyl-diacylglycerol(n-C18 2) [cytosol] + 0.011532 Digalactosyl-diacylglycerol(n-C18 3) [cytosol] + 0.00015136 Digalactosyl-diacylglycerol(n-C18 3) [cytosol] + 0.00062563 Digalactosyl-diacylglycerol(n-C18 4) [cytosol] + 0.024092 DGTP [cytosol] + 0.00022376 Delta-Tocopherol [cytosol] + 0.026402 DTTP [cytosol] + 0.0025182 Echinenone [cytosol] + 0.0002233 FAD [cytosol] + 0.006816 Fe2+ [cytosol] + 0.006816 Iron (Fe3+) [cytosol] + 0.0016142 Gamma-Carotene [cytosol] + 0.25602 L-Glutamine [cytosol] + 0.27871 L-Glutamate [cytosol] + 0.33982 Glycine [cytosol] + 0.000223 Reduced glutathione [cytosol] + 1.4478e-05 Gamma-Tocopherol [cytosol] + 0.13259 GTP [cytosol] + 34.6099 H2O [cytosol] + 0.000223 Heme A C49H55FeN4O6 [cytosol] + 0.000223 Heme O [cytosol] + 0.085649 L-Histidine [cytosol] + 0.28889 L-Isoleucine [cytosol] + 0.1692 Potassium [cytosol] + 0.52501 L-Leucine [cytosol] + 0.025228 Lipid A Disaccharide [cytosol] + 0.1926 L-Lysine [cytosol] + 3.1267e-05 Malonyl CoA [cytosol] + 0.090279 L-Methionine [cytosol] + 0.0075733 Magnesium [cytosol] + 0.030329 1,2-Diacyl-3-beta-D-galactosyl-sn-glycerol (n-C16) [cytosol] + 0.0017653 1,2-Diacyl-3-beta-D-galactosyl-sn-glycerol (n-C16 1) [cytosol] + 7.8137e-05 1,2-Diacyl-3-beta-D-galactosyl-sn-glycerol (n-C18 0) [cytosol] + 0.00072349 1,2-Diacyl-3-beta-D-galactosyl-sn-glycerol (n-C18 1) [cytosol] + 0.00072349 1,2-Diacyl-3-beta-D-galactosyl-sn-glycerol (n-C18 1) [cytosol] + 0.0096572 1,2-Diacyl-3-beta-D-galactosyl-sn-glycerol (n-C18 2) [cytosol] + 0.014397 1,2-Diacyl-3-beta-D-galactosyl-sn-glycerol (n-C18 3) [cytosol] + 7.2349e-05 1,2-Diacyl-3-beta-D-galactosyl-sn-glycerol (n-C18 3) [cytosol] + 0.00043409 1,2-Diacyl-3-beta-D-galactosyl-sn-glycerol (n-C18 4) [cytosol] + 0.0002233 5,10-Methylenetetrahydrofolate [cytosol] + 0.003029 Manganese [cytosol] + 0.0030293 Molybdate [cytosol] + 0.003787 Sodium [cytosol] + 0.0017867 NAD+ [cytosol] + 4.4667e-05 NADH [cytosol] + 0.00011167 NADP+ [cytosol] + 0.000335 NADPH [cytosol] + 0.01136 Ammonium [cytosol] + 0.025228 Peptidoglycan subunit of Synechocystis sp. PCC8603 [periplasm] + 0.0079965 Phosphatidylglycerol (dihexadecanoyl, n-C16:0) [cytosol] + 0.00013632 Phosphatidylglycerol (dihexadec-9-enoyl, n-C16:1) [cytosol] + 0.00027416 Phosphatidylglycerol (dioctadecanoyl, n-C18:0) [cytosol] + 0.00051025 Phosphatidylglycerol (dioctadec-9-enoyl, n-C18 1) [cytosol] + 0.00051025 Phosphatidylglycerol (dioctadec-11-enoyl, n-C18:1) [cytosol] + 0.0051823 Phosphatidylglycerol (dioctadec-9-12-dienoyl, n-C18 2) [cytosol] + 1e-06 Phosphatidylglycerol (dioctadec-6-9-12-trienoyl, n-C18 3) [cytosol] + 0.0012947 Phosphatidylglycerol (dioctadec-9-12-15-trienoyl, n-C18 3) [cytosol] + 1e-06 Phosphatidylglycerol (dioctadec-6-9-12-15-tetraenoyl, n-C18 4) [cytosol] + 0.18473 L-Phenylalanine [cytosol] + 0.00022333 Protoheme [cytosol] + 0.0016444 Phylloquinone [cytosol] + 0.23611 L-Proline [cytosol] + 0.03327 Putrescine [cytosol] + 0.00022333 Riboflavin [cytosol] + 0.26713 L-Serine [cytosol] + 0.003787 Sulfate [cytosol] + 0.0067443 Spermidine [cytosol] + 0.023887 Sulfoquinovosyldiacylglycerol (n-C16 0) [cytosol] + 0.0027596 Sulfoquinovosyldiacylglycerol (n-C16 1) [cytosol] + 0.00052434 Sulfoquinovosyldiacylglycerol (n-C18 0) [cytosol] + 0.0030684 Sulfoquinovosyldiacylglycerol (n-C18 1) [cytosol] + 0.0030684 Sulfoquinovosyldiacylglycerol (n-C18 1) [cytosol] + 0.0081564 Sulfoquinovosyldiacylglycerol (n-C18 2) [cytosol] + 0.00025246 Sulfoquinovosyldiacylglycerol (n-C18 3) [cytosol] + 0.00034956 Sulfoquinovosyldiacylglycerol (n-C18 3) [cytosol] + 1e-06 Sulfoquinovosyldiacylglycerol (n-C18 4) [cytosol] + 9.8267e-05 Succinyl-CoA [cytosol] + 0.00022333 5,6,7,8-Tetrahydrofolate [cytosol] + 0.25278 L-Threonine [cytosol] + 0.071297 L-Tryptophan [cytosol] + 0.13426 L-Tyrosine [cytosol] + 5.353e-05 Undecaprenyl diphosphate [cytosol] + 0.13735 UTP [cytosol] + 0.31019 L-Valine [cytosol] + 0.0029056 Zeaxanthin [cytosol] + 0.003008 Zinc [cytosol] -> 39.21 ADP [cytosol] + 39.21 H+ [cytosol] + 39.2062 Phosphate [cytosol] + 0.63107 Diphosphate [cytosol] | several | - | - | -

Subsystem: Biomass and maintenance functions